Reaction catalysed:
- a D-glucoside + [(1->2)-beta-D-glucosyl](n) = a beta-D-glucosyl-(1->2)-D-glucoside + [(1->2)-beta-D-glucosyl](n-1)
Rhea reactions: a D-glucoside + [(1->2)-beta-D-glucosyl](n) = a beta-D-glucosyl-(1->2)-D-glucoside + [(1->2)-beta-D-glucosyl](n-1) (RHEA:78691)

Swiss-Prot proteins (1 in 1 organisms):
- Ignavibacterium album (strain DSM 19864 / JCM 16511 / NBRC 101810 / Mat9-16): IALB_1185 (I0AIT9)

This is EC 2.4.1.391, beta-1,2-glucosyltransferase.
Class: Transferases (EC 2.-.-.-) > Glycosyltransferases (EC 2.4.-.-) > Hexosyltransferases (EC 2.4.1.-)
Comments:
- The enzyme, characterized from the bacterium Ignavibacterium album, transfers a glucosyl residue from the non-reducing end of a 1,2-beta-D-glucan to a glucose residue of an acceptor molecule, forming a beta(1,2) linkage.
- The donor molecule can be as small as sophorose (which contains two glucosyl residues).
- The enzyme has a very broad specificity for the acceptor, and can act on various aryl- and alkyl-glucosides.
- In addition, the accepting glucose unit can be in either alpha or beta configuration.
